An enzyme

Reaction:
  an N6-[small archaeal modifier protein]-[protein]-L-lysine + H2O = a [protein]-L-lysine + a small archaeal modifier protein

Substrates:
  N6-[small archaeal modifier protein]-[protein]-L-lysine; H2O

Products:
  [protein]-L-lysine; small archaeal modifier protein

This enzyme is desampylase.
EC 3.4.19.15
Class: Hydrolases > Acting on peptide bonds (peptidases) > Omega peptidases
Systematic name: N6-[small archaeal modifier protein]-[protein]-L-lysine hydrolase
Also called: SAMP-protein conjugate cleaving protease; HvJAMM1

Comment:
  The enzyme, characterized from the archaeon Haloferax volcanii, specifically cleaves the ubiquitin-like small modifier proteins SAMP1 and SAMP2 from protein conjugates, hydrolysing the isopeptide bond between a lysine residue of the target protein and the C-terminal glycine of the modifier protein. The enzyme contains Zn2+. cf. EC 3.4.19.12, ubiquitinyl hydrolase 1. In peptidase family M67.

Orthologs:
  desampylase (JAMM1, K20110)

History:
  EC 3.4.19.15 created 2015 as EC 3.4.24.88, transferred 2016 to EC 3.4.19.15

References:
  Hepowit NL et al. Archaeal JAB1/MPN/MOV34 metalloenzyme (HvJAMM1) cleaves ubiquitin-like small archaeal modifier proteins (SAMPs) from protein-conjugates. Mol Microbiol 86:971-87 (2012) PMID:22970855
